Organism: Homo sapiens
Source: DisGeNet, disease

Members (9):
1. BFSP2, CRYBB1, CRYBB2, CRYGC, CRYGD, GJA3, GJA8, MAF, VIM

Category: CATARACT, COPPOCK-LIKE